Automatic matches of the figure's words to Mus musculus gene names (unchecked): Cd14, Scr, Ceacam1

Caption: Potential regulatory manner of RP105 in driving osteoclastogenesis of monocytes. RP105 may promote the differentiation of monocytes into osteoclasts via a RP105/MD-1/CD14/Src/Vav1/β-actin axis (). At the same time, with the stimulation of LPS, RP105/MD-1/CD14/Scr also activates the PI3K-Akt pathway and induces crosstalk with the NF-κB signaling pathway (). But, in presence of CEACAM1, SHP-1 recruitment blocks the tyrosine phosphorylation of Vav1, and sequestrates pVav and β-actin from the downstream signaling axis of RP105 (). Figure was created using BioRender.com.
Paper: The Potential Role of RP105 in Regulation of Inflammation and Osteoclastogenesis During Inflammatory Diseases. Zhou Fan, et al. Front Cell Dev Biol. 2021;9:713254. PMC8369417, F4
Pathway figure: Potential Role of RP105 in Regulation of Inflammation and Osteoclastogenesis During Inflammatory Diseases
